EC 2.3.2.23: E2 ubiquitin-conjugating enzyme (BRENDA) (part 4 of 5)
Reaction: S-ubiquitinyl-[E1 ubiquitin-activating enzyme]-L-cysteine + [E2 ubiquitin-conjugating enzyme]-L-cysteine = [E1 ubiquitin-activating enzyme]-L-cysteine + S-ubiquitinyl-[E2 ubiquitin-conjugating enzyme]-L-cysteine
Subunits in Homo sapiens: dimer (E2 enzymes spontaneously dimerize in solution, in vitro, in absence of charged ubiquitin) [David 2010]; UBE2A shows the UBC domain organization [Stewart 2016]; UBE2B shows the Ext-UBC domain organization [Stewart 2016]; UBE2B shows the UBC domain organization [Stewart 2016]; UBE2D1 shows the UBC domain organization [Stewart 2016]; UBE2D2 shows the UBC domain organization [Stewart 2016]; UBE2D3 shows the UBC domain organization [Stewart 2016]; UBE2D4 shows the UBC domain organization [Stewart 2016]; UBE2E1 shows the Ext-UBC domain organization [Stewart 2016]; UBE2E3 shows the Ext-UBC domain organization [Stewart 2016]; UBE2G1 shows the UBC + insert domain organization [Stewart 2016]; UBE2G2 shows the UBC + insert domain organization [Stewart 2016]; UBE2H shows the Ext-UBC domain organization [Stewart 2016]; UBE2J1 shows the UBC + insert-Ext domain organization [Stewart 2016]; UBE2J2 shows the UBC + insert-Ext domain organization [Stewart 2016]; UBE2K shows the UBC domain organization [Stewart 2016]; UBE2K shows the UBC-UBA domain organization, an additional structured domain is linked to their UBC domain. Ube2K has a unique region near its active site that interacts with a tyrosine near K48 in the acceptor Ub to provide K48-linkage specificity [Stewart 2016]; UBE2L6 shows the UBC domain organization [Stewart 2016]; UBE2N shows the UBC domain organization [Stewart 2016]; UBE2NL shows the UBC domain organization [Stewart 2016]; UBE2Q1 shows the Ext-UBC + insert domain organization [Stewart 2016]; UBE2QL shows the UBC + insert domain organization [Stewart 2016]; UBE2R1 shows the UBC + insert-Ext domain organization [Stewart 2016]; UBE2R2 shows the UBC + insert-Ext domain organization [Stewart 2016]; UBE2S shows the UBC-Ext domain organization [Stewart 2016]; UBE2V1 shows the Ext-UBC domain organization [Stewart 2016]; UBE2V2 shows the Ext-UBC domain organization [Stewart 2016]; UBE2Z shows the Ext-UBC-Ext domain organization [Stewart 2016]; UBEE2 shows the Ext-UBC domain organization [Stewart 2016]; UBE2Z is a 354-residue-long atypical ubiquitin conjugating enzyme comprising about 100-residue long N- and C-terminal extensions on top of the conserved core UBC domain, classifying it as a class IV E2 enzyme. The UBE2Z core domain adopts the characteristic ellipsoid shape of UBC domains but also harbors two extensions termed loops LA (residues 169-173) and LB (residues 194-197) compared with the prototypical class I E2 enzyme UBE2D3. Structural organization of UBE2Z, modeling, overview [Schelpe 2016]
pH optimum in Homo sapiens: 7.5 (assay at, polyubiquitination) [David 2010]; 7.5 (assay at) [Hsu 2018, Schelpe 2016, Hill 2016]; 8 (assay at) [Rout 2018]
Temperature optimum in Homo sapiens: 37 °C (assay at, polyubiquitination) [David 2010]; 37 °C (assay at) [Hsu 2018]; 32 °C (assay at) [Schelpe 2016]; 20 °C (assay at) [Rout 2018]
Crystal structure in Homo sapiens: crystal structure of an E2-Ub oxyester conjugate (Ube2D2) in a closed state showing the interface formed between the E2 crossover helix and the I44 surface of Ub upon binding a RING E3 (BIRC7, PDB ID 4AUQ) [Stewart 2016]; purified recombinant detagged UBE2Z, microcrystals are grown by mixing of 12 mg/ml protein solution with crystallization solution containing 25% w/v PEG 6000 and 0.1 M Tris, pH 8.0, a seed stock is generated from these microcrystals and used in cross-seeding, diffraction quality crystals grow at room temperature in 8-25% w/v PEG 1500, 0.1 M D-malic acid-MES-TRIS buffer at pH 5.0-7.5, X-ray diffraction structure determination and analysis at 2.1 A resolution, molecular replacement using the structure of UBE2D3 (PDB ID 1X23) as the search model for UBE2Z. The determined structure lacks the N-terminal 98 residues of the protein corresponding to the UBE2Z N-terminal extension [Schelpe 2016]; Ube2T in complex with inhibitor 1-(1,3-benzothiazol-2-yl)methanamine, X-ray diffraction crystal structure analysis, PDB ID 5NGZ [Morreale 2017]; structure of the RING domain of TRIM21 in complex with Ube2W dimerization mutant V30K/D67K/C91K. Two copies of each Ube2W and RING are found in the asymmetric unit, with the two RINGs forming a homodimer [Kiss 2023]; structures in complex with inhibitor fragments, at 1.7 and 1.5 A resolutions, respectively, reveal two unique compound-binding pockets [Loh 2024]
Cloning in Homo sapiens: expressed and transformed into Escherichia coli (BL-21 DE3) using pET22 vector in frame to a C-terminal His6 tag [David 2010]; expression in baculoviral system [Wee 2000]; expression in Escherichia coli [Nguyen 2014, Yokota 2007]; expressed in HEK-293T, HeLa, or U2OS cells [Wang 2015b]; gene rad6a, the S-Flag-biotin (SFB)-tagged full length E2 is expressed in HEK-293T, HeLa, or U2OS cells, recombinant coexpression of Rad6b with E3 ubiquitin ligases RNF168 and RAD18 in E2-deficient MEF cells leading to formation of ionizing radiation-induced foci (IRIF) [Wang 2016]; gene rad6b, the S-Flag-biotin (SFB)-tagged full length E2 is expressed in HEK-293T, HeLa, or U2OS cells, recombinant coexpression of Rad6b with E3 ubiquitin ligases RNF168 and RAD18 in E2-deficient MEF cells leading to formation of ionizing radiation-induced foci (IRIF) [Wang 2016]; gene UBE2T, genotyping [Alpi 2016]; gene UBE2Z, sequence comparisons, recombinant overexpression of His6-tagged enzyme in Escherichia coli strain BL21(DE3) [Schelpe 2016]; gene UBE2R1 or CDC34, recombinant expression of GST- or His6-tagged enzyme in Escherichia coli strain Rosetta (DE3) [Hill 2016]; gene UBE2K, recombinant expression of His-tagged wild-type and mutant enzymes in Escherichia coli [Rout 2018]; gene UBE2T, located in chromosome 1q32.1, quantitative real-time PCR enzyme expression analysis [Yu 2016]
Purification in Homo sapiens: recombinant protein, Ni-NTA column [David 2010]; recombinant His6-tagged enzyme UBE2Z from Escherichia coli strain BL21(DE3) by metal affinity chromatography, dialysis, tag cleavage through HRV 3C protease, followed by anion exchange chromatography and dialysis, gel filtration and ultrafiltration [Schelpe 2016]; recombinant GST- or His6-tagged enzyme UBE2R1 from Escherichia coli strain Rosetta (DE3) by glutathione or nickel affinity chromatography, respectively, followed by tag cleavage through TEV protease, and gel filtration [Hill 2016]; recombinant His-tagged wild-type and mutant enzymes from Escherichia coli by nickel affinity chromatography, followed by tag cleavage by TEV protease, dialysis, and gel filtration [Rout 2018]
Application in Homo sapiens: medicine (UBE2L3 might be a potential therapeutic target to treat SLE and B-cell lymphomas that are characterized by LUBAC hyperactivation and constitutive NF-kappaB signalling) [Alpi 2016]; drug development (enzyme Ube2T represents an attractive target for the development of inhibitors. Modulation of DNA repair pathways is a strategy for the development of inhibitors of tumor cell growth, as it can either potentiate the effects of radiotherapy and conventional genotoxins or exploit synthetic lethal interactions) [Morreale 2017]; diagnostics (ubiquitin-conjugating enzyme E2T is an independent prognostic factor and promotes gastric cancer progression) [Yu 2016]; medicine (ubiquitin-conjugating enzyme UBE2V1 is causally associated with psoriasis vulgaris and plays an inhibitory role in psoriasis vulgaris progression) [Wang 2024]; medicine (ubiquitin-conjugating enzyme P68036 is causally associated with atopic dermatitis and plays an inhibitory role atopic dermatitis progression) [Wang 2024]; medicine (high expression of UBE2C independently predicts a shorter disease-free survival time of thyroid carcinoma patients. UBE2C also presents a better prognostic performance on the survival probability of patients) [Xiang 2022]; medicine (in glioblastoma cells, UBE2S interacts with phosphoglycerate mutase PGAM1 and otubain-2 to inhibit PGAM1 degradation via K48-linked deubiquitylation. This increases PGAM1 protein levels, promoting DNA repair and reducing apoptosis, thereby decreasing the sensitivity of glioblastoma cells to temozolomide) [Xu 2025]; medicine (UBE2S is overexpressed in malignant melanoma cells and tissues, and UBE2S expression is significantly different between tumor node metastasis staging T4 and T1/T2/T3. UBE2S short hairpin RNA treatment may cause cell cycle arrest in G1/S phase, inhibit proliferation, induce apoptosis, and suppress tumor growth) [Wang 2021]; medicine (UbcH5c is positively correlated with the expression of inhibitor of apoptosis proteins (IAPs) in pancreatic cancer and is overexpressed and associated with a poor prognosis in pancreatic cancer) [Qi 2022]; medicine (expression of UBE2T is increased in human pancreatic cancer tissues and pancreatic cancer cells. Overexpression of UBE2T significantly promotes pancreatic cancer cell proliferation, migration and invasion. UBE2T downregulation results in the inhibition of pancreatic cancer cell proliferation, migration and invasion) [Zheng 2020]
Names used in Homo sapiens: Ubc4 [Pelzer 2007, Wee 2000, Critchley 2023]; UbcH5B [Pelzer 2007, Stewart 2016, Critchley 2023]; UbcM2 [Plafker 2010, Stewart 2016]; E2 enzyme [van Wijk 2010, Hewitt 2016, Mizushima 2019]; ubiquitin-conjugating enzyme (E2) [van Wijk 2010, Scaglione 2013, Goodman 2015]; E2 ubiquitin-conjugating enzyme [David 2010, Wang 2016]; UBE2W [Scaglione 2013, Kiss 2023]; NEDD8-activating enzyme E1 catalytic subunit [Tokgoez 2012]; Uba3 [Tokgoez 2012]; SUMO-conjugating enzyme UBC9 [Tatham 2003]; Ube2I [Tatham 2003]; UBA6-specific E2 enzyme 1 [Aichem 2014]; ubiquitin-conjugating enzyme E2 Z [Aichem 2014]; USE1 [Aichem 2014]; SUMO-1-conjugating enzyme Ubc9 [Yokota 2007]; Ubc9 [Yokota 2007, Hewitt 2016]; Ubc5a [Park 2009]; UBC7 [Wang 2015a, Stewart 2016]; ubiquitin-conjugating enzyme E2 G1 [Wang 2015a]; E2 ubiquitin conjugating enzyme [Fiesel 2014]; UBE2D [Fiesel 2014]; UBE2L3 [Fiesel 2014, Alpi 2016, Stewart 2016, Wang 2024]; UBE2N [Fiesel 2014, Stewart 2016]; UBE2R1 [Fiesel 2014, Stewart 2016, Hill 2016]; alpha spectrin [Goodman 2015]; UBE2G2 [Chakrabarti 2017, Tan 2019, Stewart 2016, van de Weijer 2017]; SUMO E2 enzyme [Hewitt 2016]; Ube2J1 [Tan 2019, Stewart 2016, Morreale 2017, Rodriguez Tirado 2024]; UBE2J2 [Tan 2019, Stewart 2016, van de Weijer 2017]; Rad6a [Wang 2016, Stewart 2016]; RAD6B [Wang 2016, Hsu 2018, Stewart 2016]; E2-conjugating enzyme [Alpi 2016]; FANCT [Alpi 2016]; UbcH7 [Alpi 2016, Stewart 2016, Wang 2024]; UBE2T [Alpi 2016, Stewart 2016, Morreale 2017, Yu 2016, Zheng 2020, Loh 2024]; UBE2B [Hsu 2018, Stewart 2016]; ubiquitin-conjugating enzyme E2 B [Hsu 2018]; CDC34 [Stewart 2016]; Cdc34B [Stewart 2016]; E2-20K [Stewart 2016]; E2-25K [Stewart 2016, Rout 2018]; HOYS7 [Stewart 2016]; Mms2 [Stewart 2016]; Ubc1 [Stewart 2016]; Ubc13 [Stewart 2016]; Ubc3B [Stewart 2016]; Ubc4/5 [Stewart 2016]; Ubc6 [Stewart 2016]; Ubc8 [Stewart 2016]; UBCE4 [Stewart 2016]; UbcH10 [Stewart 2016]; UBCH2 [Stewart 2016]; UbcH3 [Stewart 2016]; UbcH5A [Stewart 2016]; UbcH5C [Stewart 2016, Qi 2022]; UbcH5D [Stewart 2016]; UbcH6 [Stewart 2016]; UbcH8 (may refer to both UBE2E2 and UBE2L2) [Stewart 2016]; UbcH8 (UbcH8 may refer to both Ube2E2 and Ube2L6) [Stewart 2016]; UbcH9 [Stewart 2016]; UbcM4 [Stewart 2016]; UBE2A [Stewart 2016]; UBE2C [Stewart 2016, Xiang 2022]; UBE2D1 [Stewart 2016, Lei 2018, Kanack 2020]; UBE2D2 [Stewart 2016, McAlpine 2024, Critchley 2023]; UBE2D3 [Stewart 2016, van de Weijer 2017, Qi 2022]; UBE2D4 [Stewart 2016]; UBE2E1 [Stewart 2016]
Names used in Homo sapiens: UBE2E2 [Stewart 2016]; UBE2E3 [Stewart 2016]; Ube2G [Stewart 2016]; UBE2G1 [Stewart 2016]; UBE2H [Stewart 2016]; UBE2K [Stewart 2016, Middleton 2021]; UBE2L6 [Stewart 2016]; Ube2NL [Stewart 2016]; UBE2Q1 [Stewart 2016]; UBE2Q2 [Stewart 2016]; UBE2QL [Stewart 2016]; UBE2R2 [Stewart 2016, Hill 2016]; UBE2S [Stewart 2016, Xu 2025, Wang 2021]; UBE2U [Stewart 2016]; Ube2V [Stewart 2016, Wang 2024]; UBE2V1 [Stewart 2016, Wang 2024]; UBE2V2 [Stewart 2016]; UBE2Z [Stewart 2016, Schelpe 2016]; ubiquitin-conjugating enzyme E2 [Stewart 2016, Mizushima 2019]; Uev1 [Stewart 2016, Wang 2024]; Uev1A [Stewart 2016]; Uev2 [Stewart 2016]; UBE2QL1 [Mizushima 2019]; ubiquitin-conjugating enzyme E2 D1 [Lei 2018]; ubiquitin-conjugating enzyme [Morreale 2017, Hill 2016]; ubiquitination enzyme [Rout 2018]; ubiquitin-conjugating enzyme E2T [Yu 2016]; CROC1 [Wang 2024]; P/OKcl.19 [Wang 2024]; UBCE7 [Wang 2024]; UbcH5 [Kanack 2020]; E2EPF [Xu 2025]; OK/SW-cl.73 [Xu 2025]; PUBC1 [Critchley 2023]; UBC5B [Critchley 2023]; UBCH4 [Critchley 2023]; UBC5C [Qi 2022]; ubiquitin-conjugating enzyme E2 D3 [Qi 2022]; CGI-76 [Rodriguez Tirado 2024]; HSPC153 [Rodriguez Tirado 2024]; HSPC205 [Rodriguez Tirado 2024]; NCUBE1 [Rodriguez Tirado 2024]; ubiquitin-conjugating enzyme E2 T [Zheng 2020]; HSPC150 [Loh 2024]; PIG50 [Loh 2024]

Protein in Arabidopsis thaliana: UBA2 (P92974) (UBA2 (P92974): isoform UBA2) [Hatfield 1997]; UBC2 (P42745) (isoform Ubc2) [Unver 2013]; UBC35 (Q94A97) [Wen 2014]; studied in [Imura 2015]; UBC32 (Q9LSP7), UBC33 (Q9FK29), UBC34 (Q9SHI7) [Wang 2025]
Natural substrates and products in Arabidopsis thaliana: S-ubiquitinyl-[E1 ubiquitin-activating enzyme]-L-cysteine + [E2 ubiquitin-conjugating enzyme]-L-cysteine -> [E1 ubiquitin-activating enzyme]-L-cysteine + S-ubiquitinyl-[E2 ubiquitin-conjugating enzyme]-L-cysteine [Imura 2015]
Substrates and products in Arabidopsis thaliana: [ubiquitin-activating protein UBA1]-S-ubiquitinyl-L-cysteine + [ubiquitin carrier protein E2]-L-cysteine -> [ubiquitin-activating protein BA1]-L-cysteine + [ubiquitin carrier protein E2]-S-ubiquitinyl-L-cysteine (transfer of ubiquitin from activating protein UBA1 can take place to different ubiquitin-carrier enzymes E2, with little discrimination for the type of E2 protein) [Hatfield 1997]; [ubiquitin-activating protein UBA2]-S-ubiquitinyl-L-cysteine + [ubiquitin carrier protein E2]-L-cysteine -> [ubiquitin-activating protein UBA2]-L-cysteine + [ubiquitin carrier protein E2]-S-ubiquitinyl-L-cysteine (transfer of activated ubiquitin from E1 enzyme UBA2 is carried out to different ubiquitin-carrier enzymes E2, with little discrimination for the type of E2 protein) [Hatfield 1997]
Function in Arabidopsis thaliana: physiological function (lack of isoform Ubc2 expression leads to a slightly enhanced resistance level against Pto DC3000 pathogen inoculation) [Unver 2013]; physiological function (Ubc13 null mutant lines in which the two Ubc13 genes are disrupted display altered root development, including shorter primary root, fewer lateral roots and only a few short root hairs in comparison with the wild type and single mutant plants. The double mutant plants are insensitive to auxin treatments. Instead, the Ubc13 mutant has a reduced auxin response. Both the enzymatic activity and protein level of an AXR3/IAA17-GUS reporter are greatly increased in the Ubc13 mutant, whereas the induction of many auxin-responsive genes is suppressed) [Wen 2014]; malfunction (knockdown of enzyme expression in decreases tombusvirus accumulation and reduces symptom severity) [Imura 2015]; physiological function (the enzyme is critical for tombvirus replication and is involved in promoting the subversion of Vps23p and Vps4p ESCRT proteins for viral replicase complex assembly) [Imura 2015]; physiological function (The UBC33, UBC34, UBC32/UBC33, UBC33/UBC34 and UBC32/UBC33/UBC34 insertion lines have slightly smaller plants than wild-type. Loss of UBC32 diminishes the MLO-12 degradation. UBC32, UBC33 and UBC34 are involved in host immunity and in abiotic stress responses) [Wang 2025]; physiological function (The UBC33, UBC34, UBC32/UBC33, UBC33/UBC34 and UBC32/UBC33/UBC34 insertion lines have slightly smaller plants than wild-type. Loss of UBC33 reduces the MLO-12 degradation. UBC32, UBC33 and UBC34 are involved in host immunity and in abiotic stress responses) [Wang 2025]
Localisation in Arabidopsis thaliana: cytoplasm [Unver 2013]; nucleus [Unver 2013]
Source tissue in Arabidopsis thaliana: flower bud [Hatfield 1997]; leaf [Hatfield 1997]; root [Hatfield 1997, Wen 2014]; silique [Hatfield 1997]; stem [Hatfield 1997]
Names used in Arabidopsis thaliana: UBA2 [Hatfield 1997]; At2g02760 [Unver 2013]; Ubc2 [Unver 2013, Imura 2015]; At1g78870 [Wen 2014]; Ubc13 [Wen 2014]; Ubc35 [Wen 2014]; At1g17280 [Wang 2025]; At3g17000 [Wang 2025]; At5g50430 [Wang 2025]; F20D23.1 [Wang 2025]; K14A17.7 [Wang 2025]; MXI22.15 [Wang 2025]; UBC32 [Wang 2025]; UBC33 [Wang 2025]; UBC34 [Wang 2025]

Protein in Mus musculus: Arih1 (Q9Z1K5) (isoform UbcH7) [Carvalho 2012]; Ube2j1 (Q9JJZ4) [Koenig 2014, Hagiwara 2016]; Ube2d3 (P61079) (cf. EC 2.3.2.24) [Kuang 2025]
Natural substrates and products in Mus musculus: S-ubiquitinyl-[E1 ubiquitin-activating enzyme]-L-cysteine + [E2 ubiquitin-conjugating enzyme]-L-cysteine -> [E1 ubiquitin-activating enzyme]-L-cysteine + S-ubiquitinyl-[E2 ubiquitin-conjugating enzyme]-L-cysteine [Hagiwara 2016]
Substrates and products in Mus musculus: [ubiquitin-activating protein E1]-S-ubiquitinyl-L-cysteine + [ubiquitin carrier protein UbcH7]-L-cysteine -> [ubiquitin-activating protein E1]-L-cysteine + [ubiquitin carrier protein UbcH7]-S-ubiquitinyl-L-cysteine [Carvalho 2012]
Activators (+) in Mus musculus: Derlin2 interacts with UBC6e in the complex involved in the regulation of ERAD enhancers. Derlin2 levels do not change in UBC6e-/- cells transduced with any of the UBC6e mutants, suggesting that it is not a substrate regulated by UBC6e, but is a member of a UBC6e complex [Hagiwara 2016]
Inhibitors (-) in Mus musculus: eupalinolide B (Kd value 0.00925 mM. UBE2D3 is modified by EB in residue Cys85, the presence of eupalinolide B enhances the thermal stabilization of UBE2D3. Eupanolide B effectively inhibits the activity of UBE2D3 and prevents the degradation of IkappaBalpha and the activation of NF-kappaB) [Kuang 2025]
Function in Mus musculus: physiological function (Ube2J1-/- mice have reduced viability and fail to thrive early after birth. Male Ube2J1-/- mice are sterile due to a defect in late spermatogenesis. Removal of the cytoplasm is incomplete in Ube2J1-/- elongating spermatids, compromising the release of mature elongate spermatids into the lumen of the seminiferous tubule) [Koenig 2014]; malfunction (ablation of UBC6e causes upregulation of active ERAD enhancers and so increases clearance not only of terminally misfolded substrates, but also of wild-type glycoproteins that fold comparatively slowly in vitro and in vivo. The absence of UBC6e increases the levels of ERAD enhancers with a corresponding increase in the rate of clearance of misfolded and/or incompletely folded substrates. UBC6e-/- MEFs show accelerated mannose trimming and premature substrate release from CNX, initiated by ER mannosidase-dependent eviction of substrate from the CNX cycle. Finally, by deletion of UBC6e, accelerated degradation is observed in tissue culture and in vivo, not only for canonical ERAD substrates, but also for folding intermediates of proteins that fold slowly, such as tyrosinase. The UBC6e loss-of-function mutation thus produces a gain-of-function with respect to ERAD activity, overview. Increased degradation of tyrosinase in UBC6e-/- cells and reduced skin tyrosinase levels in UBC6e-/- mice) [Hagiwara 2016]; metabolism (the enzyme UbeC6 is involved in the endoplasmic reticulum (ER) associated degradation (ERAD)) [Hagiwara 2016]; physiological function (UBC6e is an E2 ubiquitin conjugating enzyme that localizes to the ER via its tail-anchor. Functional UBC6e requires its precise location in the endoplasmic reticulum (ER) to form a supramolecular complex with Derlin2. This complex targets ERAD enhancers for degradation, a function that depends on UBC6e's enzymatic activity. UBC6e-/- cells upregulate ERAD enhancers selectively, but UBC6e downregulates EDEM1, EDEM3, OS-9 and SEL1L (ERAD enhancers) in the absence of ER stress. Homeostasis of SEL1L, EDEM1 and OS-9 requires enzymatic activity of UBC6e. UBC6e's function depends strictly on its E2 enzymatic activity but not its phosphorylation status. The exact ER membrane localization of UBC6e and the supramolecular complexes in which UBC6e participates determine its activity, and directly control the levels of components essential for ERAD activity. Only the Derlin2-complexed UBC6e controls the levels of ERAD enhancers) [Hagiwara 2016]
Function in Mus musculus: physiological function (silencing of Ube2d3 impairs the eupalinolide B-mediated anti-inflammatory protective effect in activated RAW-264.7 cells) [Kuang 2025]
Localisation in Mus musculus: endoplasmic reticulum (UBC6e localizes to the ER via its tail-anchor, functional UBC6e requires its precise location in the endoplasmic reticulum to form a supramolecular complex with Derlin2) [Hagiwara 2016]; cytoplasm [Kuang 2025]
Source tissue in Mus musculus: embryonic fibroblast (MEFs) [Hagiwara 2016]; RAW-264.7 cell [Kuang 2025]
Variants in Mus musculus: generation of UbeC6 deletion mice, phenotype, detailed overview. Generation of Derlin2-/- mice showing that not only ERAD enhancers but also UBC6e itself are upregulated [Hagiwara 2016]
Subunits in Mus musculus: UBC6e exists in at least two different configurations: as an apparent monomer and as part of a complex [Hagiwara 2016]
Thermal stability in Mus musculus: presence of eupalinolide B enhances the thermal stability of UBE2D3 [Kuang 2025]
Cloning in Mus musculus: expresion in Escherichia coli [Carvalho 2012]
Names used in Mus musculus: ARIH1 [Carvalho 2012]; UbcH7 [Carvalho 2012]; NCUBE1 [Koenig 2014]; Ube2J1 [Koenig 2014, Hagiwara 2016]; E2 Ub-conjugating enzyme [Hagiwara 2016]; UBC6e [Hagiwara 2016]; UBE2D3 [Kuang 2025]

References:
[Hatfield 1997] Hatfield, P.M.; Gosink, M.M.; Carpenter, T.B.; Vierstra, R.D. The ubiquitin-activating enzyme (E1) gene family in Arabidopsis thaliana (1997), Plant J., 11, 213-226.
[Pelzer 2007] Pelzer, C.; Kassner, I.; Matentzoglu, K.; Singh, R.K.; Wollscheid, H.P.; Scheffner, M.; Schmidtke, G.; Groettrup, M. UBE1L2, a novel E1 enzyme specific for ubiquitin (2007), J. Biol. Chem., 282, 23010-23014.
[Plafker 2010] Plafker, K.S.; Nguyen, L.; Barneche, M.; Mirza, S.; Crawford, D.; Plafker, S.M. The ubiquitin-conjugating enzyme UbcM2 can regulate the stability and activity of the antioxidant transcription factor Nrf2 (2010), J. Biol. Chem., 285, 23064-23074.
[van Wijk 2010] van Wijk, S.J.; Timmers, H.T. The family of ubiquitin-conjugating enzymes (E2s):deciding between life and death of proteins (2010), FASEB J., 24, 981-93.
[David 2010] David, Y.; Ziv, T.; Admon, A.; Navon, A. The E2 ubiquitin-conjugating enzymes direct polyubiquitination to preferred lysines (2010), J. Biol. Chem., 285, 8595-8604.
[Scaglione 2013] Scaglione, K.M.; Basrur, V.; Ashraf, N.S.; Konen, J.R.; Elenitoba-Johnson, K.S.; Todi, S.V.; Paulson, H.L. The ubiquitin-conjugating enzyme (E2) Ube2w ubiquitinates the N terminus of substrates (2013), J. Biol. Chem., 288, 18784-18788.
[Carvalho 2012] Carvalho, A.F.; Pinto, M.P.; Grou, C.P.; Vitorino, R.; Domingues, P.; Yamao, F.; Sa-Miranda, C.; Azevedo, J.E. High-yield expression in Escherichia coli and purification ofmouse ubiquitin-activating enzyme E1 (2012), Mol. Biotechnol., 51, 254-261.
[Tokgoez 2012] Tokgoez, Z.; Siepmann, T.J.; Streich, F.; Kumar, B.; Klein, J.M.; Haas, A.L. E1-E2 interactions in ubiquitin and Nedd8 ligation pathways (2012), J. Biol. Chem., 287, 311-321.
[Wee 2000] Wee, K.E.; Lai, Z.; Auger, K.R.; Ma, J.; Horiuchi, K.Y.; Dowling, R.L.; Dougherty, C.S.; Corman, J.I.; Wynn, R.; Copeland, R.A. Steady-state kinetic analysis of human ubiquitin-activating enzyme (E1) using a fluorescently labeled ubiquitin substrate (2000), J. Protein Chem., 19, 489-498.
[Unver 2013] Unver, T.; Turktas, M.; Budak, H. In planta evidence for the involvement of a ubiquitin conjugating enzyme (UBI E2 Clade) in negative regulation of disease resistance (2013), Plant Mol. Biol. Rep., 31, 323-334.
[Tatham 2003] Tatham, M.; Kim, S.; Yu, B.; Jaffray, E.; Song, J.; Zheng, J.; Rodriguez, M.; Hay, R.; Chen, Y. Role of an N-terminal site of Ubc9 in SUMO-1, -2, and -3 binding and conjugation (2003), Biochemistry, 42, 9959-9969.
[Nguyen 2014] Nguyen, L.; Plafker, K.S.; Starnes, A.; Cook, M.; Klevit, R.E.; Plafker, S.M. The ubiquitin-conjugating enzyme, UbcM2, is restricted to monoubiquitylation by a two-fold mechanism that involves backside residues of E2 and Lys48 of ubiquitin (2014), Biochemistry, 53, 4004-4014.
[Aichem 2014] Aichem, A.; Catone, N.; Groettrup, M. Investigations into the auto-FAT10ylation of the bispecific E2 conjugating enzyme UBA6-specific E2 enzyme 1 (2014), FEBS J., 281, 1848-1859.
[Yokota 2007] Yokota, K.; Shibata, H.; Kurihara, I.; Kobayashi, S.; Suda, N.; Murai-Takeda, A.; Saito, I.; Kitagawa, H.; Kato, S.; Saruta, T.; Itoh, H. Coactivation of the N-terminal transactivation of mineralocorticoid receptor by Ubc9 (2007), J. Biol. Chem., 282, 1998-2010.
[Park 2009] Park, Y.; Yoon, S.K.; Yoon, J.B. The HECT domain of TRIP12 ubiquitinates substrates of the ubiquitin fusion degradation pathway (2009), J. Biol. Chem., 284, 1540-1549.
[Koenig 2014] Koenig, P.A.; Nicholls, P.K.; Schmidt, F.I.; Hagiwara, M.; Maruyama, T.; Frydman, G.H.; Watson, N.; Page, D.C.; Ploegh, H.L. The E2 ubiquitin-conjugating enzyme UBE2J1 is required for spermiogenesis in mice (2014), J. Biol. Chem., 289, 34490-34502.
[Wang 2015a] Wang, Y.; Kim, S.M.; Trnka, M.J.; Liu, Y.; Burlingame, A.L.; Correia, M.A. Human liver cytochrome P450 3A4 ubiquitination: molecular recognition by UBC7-gp78 autocrine motility factor receptor and UbcH5a-CHIP-Hsc70-Hsp40 E2-E3 ubiquitin ligase complexes (2015), J. Biol. Chem., 290, 3308-3332.
[Fiesel 2014] Fiesel, F.; Moussaud-Lamodiere, E.; Ando, M.; Springer, W. A specific subset of E2 ubiquitin-conjugating enzymes regulate Parkin activation and mitophagy differently (2014), J. Cell Sci., 127, 3488-3504.
[Wen 2014] Wen, R.; Wang, S.; Xiang, D.; Venglat, P.; Shi, X.; Zang, Y.; Datla, R.; Xiao, W.; Wang, H. UBC13, an E2 enzyme for Lys63-linked ubiquitination, functions in root development by affecting auxin signaling and Aux/IAA protein stability (2014), Plant J., 80, 424-436.
[Wang 2015b] Wang, D.; Tian, Y.; Wei, D.; Jing, Y.; Niu, H.; Xie, K.; Song, Y. DNA Damage-induced foci of E2 ubiquitin-conjugating enzyme are detectable upon co-transfection with an interacting E3 ubiquitin ligase (2015), Biochem. Genet., 54, 147-157.
[Goodman 2015] Goodman, S.; Petrofes Chapa, R.; Zimmer, W. Spectrin's chimeric E2/E3 enzymatic activity (2015), Exp. Biol. Med., 240, 1039-1049.
[Imura 2015] Imura, Y.; Molho, M.; Chuang, C.; Nagy, P.D. Cellular Ubc2/Rad6 E2 ubiquitin-conjugating enzyme facilitates tombusvirus replication in yeast and plants (2015), Virology, 484, 265-275.
[Chakrabarti 2017] Chakrabarti, K.S.; Li, J.; Das, R.; Byrd, R.A. Conformational dynamics and allostery in E2 E3 interactions drive ubiquitination gp78 and Ube2g2 (2017), Structure, 25, 794-805.
[Hewitt 2016] Hewitt, W.M.; Lountos, G.T.; Zlotkowski, K.; Dahlhauser, S.D.; Saunders, L.B.; Needle, D.; Tropea, J.E.; Zhan, C.; Wei, G.; Ma, B.; Nussinov, R.; Waugh, D.S.; Schneekloth, J.S. Insights into the allosteric inhibition of the SUMO E2 enzyme Ubc9 (2016), Angew. Chem. Int. Ed. Engl., 55, 5703-5707 .
[Tan 2019] Tan, J.M.E.; Cook, E.C.L.; van den Berg, M.; Scheij, S.; Zelcer, N.; Loregger, A. Differential use of E2 ubiquitin conjugating enzymes for regulated degradation of the rate-limiting enzymes HMGCR and SQLE in cholesterol biosynthesis (2019), Atherosclerosis, 281, 137-142 .
[Wang 2016] Wang, D.; Tian, Y.; Wei, D.; Jing, Y.; Niu, H.; Xie, K.; Song, Y. DNA damage-induced foci of E2 ubiquitin-conjugating enzyme are detectable upon co-transfection with an interacting E3 ubiquitin ligase (2016), Biochem. Genet., 54, 147-157 .
[Alpi 2016] Alpi, A.F.; Chaugule, V.; Walden, H. Mechanism and disease association of E2-conjugating enzymes lessons from UBE2T and UBE2L3 (2016), Biochem. J., 473, 3401-3419 .
[Hsu 2018] Hsu, S.H.; Chen, S.H.; Kuo, C.C.; Chang, J.Y. Ubiquitin-conjugating enzyme E2 B regulates the ubiquitination of O6-methylguanine-DNA methyltransferase and BCNU sensitivity in human nasopharyngeal carcinoma cells (2018), Biochem. Pharmacol., 158, 327-338 .
[Stewart 2016] Stewart, M.D.; Ritterhoff, T.; Klevit, R.E.; Brzovic, P.S. E2 enzymes more than just middle men (2016), Cell Res., 26, 423-440 .
[Mizushima 2019] Mizushima, N. The ubiquitin E2 enzyme UBE2QL1 mediates lysophagy (2019), EMBO Rep., 20, e49104 .
[Schelpe 2016] Schelpe, J.; Monte, D.; Dewitte, F.; Sixma, T.; Rucktooa, P. Structure of UBE2Z enzyme provides functional insight into specificity in the FAT10 protein conjugation machinery (2016), J. Biol. Chem., 291, 630-639 .
[Lei 2018] Lei, L.; Bandola-Simon, J.; Roche, P.A. Ubiquitin-conjugating enzyme E2 D1 (Ube2D1) mediates lysine-independent ubiquitination of the E3 ubiquitin ligase March-I (2018), J. Biol. Chem., 293, 3904-3912 .
[van de Weijer 2017] van de Weijer, M.L.; Schuren, A.B.C.; van den Boomen, D.J.H.; Mulder, A.; Claas, F.H.J.; Lehner, P.J.; Lebbink, R.J.; Wiertz, E.J.H.J. Multiple E2 ubiquitin-conjugating enzymes regulate human cytomegalovirus US2-mediated immunoreceptor downregulation (2017), J. Cell Sci., 130, 2883-2892 .
[Morreale 2017] Morreale, F.E.; Bortoluzzi, A.; Chaugule, V.K.; Arkinson, C.; Walden, H.; Ciulli, A. Allosteric targeting of the Fanconi anemia ubiquitin-conjugating enzyme Ube2T by fragment screening (2017), J. Med. Chem., 60, 4093-4098 .
[Hagiwara 2016] Hagiwara, M.; Ling, J.; Koenig, P.A.; Ploegh, H.L. Posttranscriptional regulation of glycoprotein quality control in the endoplasmic reticulum is controlled by the E2 Ub-conjugating enzyme UBC6e (2016), Mol. Cell, 63, 753-767 .
[Hill 2016] Hill, S.; Harrison, J.S.; Lewis, S.M.; Kuhlman, B.; Kleiger, G. Mechanism of lysine 48 selectivity during polyubiquitin chain formation by the Ube2R1/2 ubiquitin-conjugating enzyme (2016), Mol. Cell. Biol., 36, 1720-1732 .
[Rout 2018] Rout, M.K.; Lee, B.L.; Lin, A.; Xiao, W.; Spyracopoulos, L. Active site gate dynamics modulate the catalytic activity of the ubiquitination enzyme E2-25K (2018), Sci. Rep., 8, 7002 .
[Yu 2016] Yu, H.; Xiang, P.; Pan, Q.; Huang, Y.; Xie, N.; Zhu, W. Ubiquitin-conjugating enzyme E2T is an independent prognostic factor and promotes gastric cancer progression (2016), Tumour Biol., 37, 11723-11732 .
[Middleton 2021] Middleton, A.J.; Teyra, J.; Zhu, J.; Sidhu, S.S.; Day, C.L. Identification of ubiquitin variants that inhibit the E2 ubiquitin conjugating enzyme, Ube2k (2021), ACS Chem. Biol., 16, 1745-1756.
[Wang 2024] Wang, X.; Zhu, Z. Role of Ubiquitin-conjugating enzyme E2 (UBE2) in two immune-mediated inflammatory skin diseases a mendelian randomization analysis (2024), Arch. Dermatol. Res., 316, 249.
[Kanack 2020] Kanack, A.; Vittal, V.; Haver, H.; Keppel, T.; Gundry, R.L.; Klevit, R.E.; Scaglione, K.M. UbcH5 interacts with substrates to participate in lysine selection with the E3 ubiquitin ligase CHIP (2020), Biochemistry, 59, 2078-2088.
[Wang 2025] Wang, C.; Zhou, B.; Zhang, Y.; Zeng, L. Plant ubiquitin E2 enzymes UBC32, UBC33, and UBC34 are involved in ERAD and function in host stress tolerance (2025), BMC Plant Biol., 25, 412.
[Xiang 2022] Xiang, C.; Yan, H.C. Ubiquitin conjugating enzyme E2°C (UBE2C) may play a dual role involved in the progression of thyroid carcinoma (2022), Cell Death Discov., 8, 130.
[McAlpine 2024] McAlpine, J.M.R.B.; Zhu, J.; Pudjihartono, N.; Teyra, J.; Currie, M.J.; Tillett, Z.D.; Dobson, R.C.J.; Sidhu, S.S.; Day, C.L.; Middleton, A.J. Structural and biophysical characterisation of ubiquitin variants that inhibit the ubiquitin conjugating enzyme Ube2d2 (2024), FEBS J., 291, 5305-5321.
[Xu 2025] Xu, L.; Wang, B.; Gang, Z.; Han, Z.; Wang, A.; Liu, Q.; Liu, H.; Wei, S.; Lin, Z.; Xie, C.; Hu, L. Ubiquitin-conjugating enzyme E2S decreases the sensitivity of glioblastoma cells to temozolomide by upregulating PGAM1 via the interaction with OTUB2 (2025), Int. J. Biol. Macromol., 302, 140583.
[Critchley 2023] Critchley, W.R.; Smith, G.A.; Zachary, I.C.; Harrison, M.A.; Ponnambalam, S. The E2 ubiquitin-conjugating enzymes UBE2D1 and UBE2D2 regulate VEGFR2 dynamics and endothelial function (2023), J. Cell Sci., 136, jcs260657.
[Wang 2021] Wang, P.; Li, Y.; Ma, Y.; Zhang, X.; Li, Z.; Yu, W.; Zhu, M.; Wang, J.; Xu, Y.; Xu, A. Comprehensive investigation into the role of ubiquitin-conjugating enzyme E2S in melanoma development (2021), J. Invest. Dermatol., 141, 374-384.
[Kuang 2025] Kuang, W.; Zhuge, R.; Song, P.; Yi, L.; Zhang, S.; Zhang, Y.; Wong, Y.K.; Chen, R.; Zhang, J.; Wang, Y.; Liu, D.; Gong, Z.; Wang, P.; Ouyang, X.; Wang, J. Eupalinolide B inhibits periodontitis development by targeting ubiquitin conjugating enzyme UBE2D3 (2025), MedComm. (2020), 6, e70034.
[Qi 2022] Qi, S.; Guan, X.; Zhang, J.; Yu, D.; Yu, X.; Li, Q.; Yin, W.; Cheng, X.D.; Zhang, W.; Qin, J.J. Targeting E2 ubiquitin-conjugating enzyme UbcH5c by small molecule inhibitor suppresses pancreatic cancer growth and metastasis (2022), Mol. Cancer, 21, 70.
[Kiss 2023] Kiss, L.; Rhinesmith, T.; Luptak, J.; Dickson, C.F.; Weidenhausen, J.; Smyly, S.; Yang, J.C.; Maslen, S.L.; Sinning, I.; Neuhaus, D.; Clift, D.; James, L.C. Trim-Away ubiquitinates and degrades lysine-less and N-terminally acetylated substrates (2023), Nat. Commun., 14, 2160.
[Rodriguez Tirado 2024] Rodriguez Tirado, C.; Wang, C.; Li, X.; Deng, S.; Gonzalez, J.; Johnson, N.A.; Xu, Y.; Metang, L.A.; Sundar Rajan, M.; Yang, Y.; Yin, Y.; Hofstad, M.; Raj, G.V.; Zhang, S.; Lemoff, A.; He, W.; Fan, J.; Wang, Y.; Wang, T.; Mu, P. UBE2J1 is the E2 ubiquitin-conjugating enzyme regulating androgen receptor degradation and antiandrogen resistance (2024), Oncogene, 43, 265-280.
[Zheng 2020] Zheng, Y.W.; Gao, P.F.; Ma, M.Z.; Chen, Y.; Li, C.Y. Role of ubiquitin-conjugating enzyme E2T in the carcinogenesis and progression of pancreatic cancer (2020), Oncol. Lett., 20, 1462-1468.
[Loh 2024] Loh, Y.Y.; Anantharajan, J.; Huang, Q.; Xu, W.; Fulwood, J.; Ng, H.Q.; Ng, E.Y.; Gea, C.Y.; Choong, M.L.; Tan, Q.W.; Koh, X.; Lim, W.H.; Nacro, K.; Cherian, J.; Baburajendran, N.; Ke, Z.; Kang, C. Identification of small-molecule binding sites of a ubiquitin-conjugating enzyme-UBE2T through fragment-based screening (2024), Protein Sci., 33, e4904.